MNXR205653: reaction in the MetaNetX namespace

Reaction: Protein C-Terminal S-Farnesyl-L-Cysteine = S-Farnesyl Protein + H2O
Not balanced or not checked.

The same reaction in each source database:
- VMH HMR_7167: Water + S-Farnesyl Protein => Protein C-Terminal S-Farnesyl-L-Cysteine
